Fatty acid biosynthesis in Treponema pallidum subsp. pallidum (strain SS14)

Class: Lipid metabolism

Member: Acyl carrier protein, gene acpP (TPASS_0808), UniProt B2S447
  Location: Cytoplasm
  Function: Carrier of the growing fatty acid chain in fatty acid biosynthesis.
  Evidence for the pathway: by sequence model
